Myoglobin (UniProt Q865L4, BMDBP01444)

Organism: Bos taurus
Type: enzyme
General function: Involved in heme binding

Associated metabolites
Oxygen; Heme